Rigi (MGI:MGI:2442858)
Organism: Mus musculus
Type: Gene Ontology causal activity model

Annotated activities:
- Rigi has double-stranded DNA binding [PMID 19158679]
- Rigi has double-stranded RNA binding [PMID 22745163]
- Rigi acts causally upstream of or within response to exogenous dsRNA [PMID 21703541]
- Rigi acts causally upstream of or within positive regulation of interferon-beta production [PMID 31390091]
- Rigi has protein binding; input Ddx60 [PMID 21791617]